# small subunit ribosomal protein S7e
KEGG ortholog K02993
Symbol: RP-S7e, RPS7

Pathways:
Ribosome (map03010)
Coronavirus disease - COVID-19 (map05171)

Diseases:
Diamond-Blackfan anemia (H00237)

Functional classification:
KEGG Orthology (KO) > Brite Hierarchies > Protein families: genetic information processing > Ribosome
Ribosome > Ribosomal proteins > Eukaryotes > Small subunit
Ribosomal proteins [br01610.html] > Ribosomal proteins in prokaryotes and eukaryotes

Genes in model organisms:
Homo sapiens (human): RPS7
Mus musculus (house mouse): Rps7
Drosophila melanogaster (fruit fly): RpS7
Caenorhabditis elegans (nematode): rps-7
Saccharomyces cerevisiae (budding yeast): RPS7B, RPS7A
Arabidopsis thaliana (thale cress): AT1G48830, AT3G02560, AT5G16130
Rattus norvegicus (rat): Rps7-ps23, Rps7l1, Rps7
Danio rerio (zebrafish): rps7
Schizosaccharomyces pombe (fission yeast): rps7
Oryza sativa japonica (Japanese rice): 4332545, 4332546, B1164G01.3

Cross-references:
GO: 0022627

References:
Bernstein KA et al. The small-subunit processome is a ribosome assembly intermediate. Eukaryot Cell 3:1619-26 (2004) doi:10.1128/EC.3.6.1619-1626.2004
